Organism: Lactobacillus rhamnosus GG
Source: RegPrecise 3
Regulator type: RNA regulatory element
Size: 2 genes in 1 operons
Method: comparative genomics reconstruction; positions are relative to the first gene's start codon

Regulated operons:
Operon pheS-pheT
  Element: TGTAAAAACAATGAC... at -293 (score 60.4)
  pheS (LGG_01718): Phenylalanyl-tRNA synthetase alpha chain (EC 6.1.1.20)
  pheT (LGG_01717): Phenylalanyl-tRNA synthetase beta chain (EC 6.1.1.20)

Regulon: T-box(Phe) regulon
Biological process: Amino acid metabolism
Effector: Phe-tRNA
Regulator family: RF00230
Regulog: T-box(Phe) - Lactobacillaceae
